Organism: Bos taurus
Type: enzyme
General function: Energy production and conversion

Associated metabolites:
Heme

Protein: Cytochrome b (gene cytb, UniProt Q6E7R8, BMDBP01532)